F igure  1
Revisiting the Role of H+ in Chemotactic Signaling of Sperm. Johannes Solzin, et al. J Gen Physiol. 2004 Aug;124(2):115-124. PMC2229618, F1

Model of the cellular pathway involved in chemotactic signaling of sperm (from , ). Top, molecular components; bottom, sequence of cellular events. Binding of peptides to a receptor guanylyl cyclase (GC) increases the intracellular cGMP concentration. The sperm hyperpolarizes by opening cGMP-regulated K+ channels. Two transporters, a Na+/H+ and a Na+/Ca2+ exchanger, export protons and Ca2+, respectively, in response to the hyperpolarization; accordingly pHi rises and [Ca2+]i falls. The rise in pHi activates an adenylyl cyclase. The increase in cAMP concentration causes an influx of Ca2+. In principle, cAMP can stimulate the Ca2+ entry by two different mechanisms. First, the hyperpolarization and cAMP activate HCN channels (SPIH; ); the ensuing depolarization of the cell activates voltage-dependent Ca2+ channels. Second, cAMP could activate a Ca2+ channel directly.
